K(+)(in) = K(+)(out)
Rhea reaction RHEA:29463 (part 1 of 2)

Left side:
- K(+) [potassium(1+)] (inside): CHEBI:29103; formula K, charge 1; SMILES [K+]
Right side:
- K(+) [potassium(1+)] (outside): CHEBI:29103; formula K, charge 1; SMILES [K+]
Reaction SMILES (left to right): [K+]>>[K+]
Status: approved, transport across a membrane, chemically balanced.
Cross-references: Reactome R-HSA-1013020.2; Reactome R-HSA-1296024.3; Reactome R-HSA-1296035.3; Reactome R-HSA-1296037.2; Reactome R-HSA-1296039.2; Reactome R-HSA-1296043.2; Reactome R-HSA-1296045.2; Reactome R-HSA-1296046.3; Reactome R-HSA-1296127.2; Reactome R-HSA-1296348.2; Reactome R-HSA-1299297.2; Reactome R-HSA-1299304.2; Reactome R-HSA-1299318.2; Reactome R-HSA-1299338.2; Reactome R-HSA-1299359.2; Reactome R-HSA-1369017.3; Reactome R-HSA-2534365.2; Reactome R-HSA-5577050.3; Reactome R-HSA-5577234.3; Reactome R-HSA-5577237.8; Reactome R-HSA-5578910.2; Reactome R-HSA-5678261.4; Reactome R-HSA-5683209.3; Reactome R-HSA-877187.2; Reactome R-HSA-9659554.2; Reactome R-HSA-9663752.2; Reactome R-HSA-9667761.2; Reactome R-HSA-9667809.2; Reactome R-HSA-9729870.2; Reactome R-HSA-9730521.2; Reactome R-HSA-9731072.2; Reactome R-HSA-9837835.1

Enzymes curated in Swiss-Prot (630 proteins, 49 organisms):
- Bos taurus (Bovine): TMEM38A, Trimeric intracellular cation channel type A (A4FV75; by similarity); TMEM150C, Transmembrane protein 150C (A5D7C9; by similarity); KCNJ13, Inward rectifier potassium channel 13 (E1BN00; by similarity); KCNJ3, G protein-activated inward rectifier potassium channel 1 (E1BNE9; by similarity); KCNJ5, G protein-activated inward rectifier potassium channel 4 (F1MYR9; by similarity); KCNH1, Voltage-gated delayed rectifier potassium channel KCNH1 (O18965; experimental; PMID:9524140); KCNJ2, Inward rectifier potassium channel 2 (O19182; experimental; PMID:10967048, PMID:9202161); CHRNA1, Acetylcholine receptor subunit alpha (P02709; experimental; PMID:2423878); CHRNE, Acetylcholine receptor subunit epsilon (P02715; experimental; PMID:2423878); CHRNB1, Acetylcholine receptor subunit beta (P04758; experimental; PMID:2423878); CHRND, Acetylcholine receptor subunit delta (P04759; experimental; PMID:2423878); CHRNG, Acetylcholine receptor subunit gamma (P13536; experimental; PMID:2423878); CLIC5, Chloride intracellular channel protein 5 (P35526; by similarity); VDAC1, Non-selective voltage-gated ion channel VDAC1 (P45879; by similarity); AQP1, Aquaporin-1 (P47865; by similarity); CHRNA7, Neuronal acetylcholine receptor subunit alpha-7 (P54131; by similarity); KCNQ3, Potassium voltage-gated channel subfamily KQT member 3 (P58126; by similarity); VDAC2, Non-selective voltage-gated ion channel VDAC2 (P68002; by similarity); CNGA1, Cyclic nucleotide-gated channel alpha-1 (Q00194; experimental; PMID:2481236); CNGA2, Cyclic nucleotide-gated channel alpha-2 (Q03041; by similarity); KCNA4, Potassium voltage-gated channel subfamily A member 4 (Q05037; experimental; PMID:1505668); CHRNA3, Neuronal acetylcholine receptor subunit alpha-3 (Q07263; by similarity); KCNK1, Potassium channel subfamily K member 1 (Q0P5A0; by similarity); TMEM38B, Trimeric intracellular cation channel type B (Q0VC58; by similarity); CNGB1, Cyclic nucleotide-gated channel beta-1 (Q28181; by similarity); KCNMA1, Calcium-activated potassium channel subunit alpha-1 (Q28204; experimental; PMID:11514553, PMID:16341213, PMID:8973172); CNGA3, Cyclic nucleotide-gated channel alpha-3 (Q29441; experimental; PMID:7512693, PMID:8170936); CLDN15, Claudin-15 (Q2KIY2; by similarity); TMEM175, Endosomal/lysosomal proton channel TMEM175 (Q32PG7; by similarity); PKD2, Polycystin-2 (Q4GZT3; by similarity); KCNJ12, ATP-sensitive inward rectifier potassium channel 12 (Q4TZY1; by similarity); KCNB2, Potassium voltage-gated channel subfamily B member 2 (Q4ZHA6; by similarity); KCND1, A-type voltage-gated potassium channel KCND1 (Q52PG9; by similarity); CLDN10, Claudin-10 (Q5E9L0; by similarity); CCDC51, Mitochondrial potassium channel (Q5E9Q3; by similarity); P2RX4, P2X purinoceptor 4 (Q5E9U1; by similarity); CLDN2, Claudin-2 (Q765P1; by similarity); CHRNB4, Neuronal acetylcholine receptor subunit beta-4 (Q8SPU6; by similarity); CHRNA5, Neuronal acetylcholine receptor subunit alpha-5 (Q8SPU7; by similarity); VDAC3, Non-selective voltage-gated ion channel VDAC3 (Q9MZ13; by similarity); CLDN16, Claudin-16 (Q9XT98; by similarity)
- Caenorhabditis elegans: tmc-1, Transmembrane channel-like protein 1 (D3KZG3; experimental; PMID:23364694); asic-1, Degenerin-like protein asic-1 (O01635; by similarity); tax-4, Cyclic nucleotide-gated channel (Q03611; by similarity)
- Candida albicans (Yeast): TRK1, Potassium transporter TRK1 (Q9P8G2; physiological direction right-to-left; experimental; PMID:15485849, PMID:19175416, PMID:33069635)
- Candida albicans (strain SC5314 / ATCC MYA-2876) (Yeast): TRK1, Potassium transporter TRK1 (A0A1D8PTL7; physiological direction right-to-left; experimental; PMID:15485849, PMID:19175416, PMID:33069635)
- Canis lupus familiaris (Dog) (Canis familiaris): KCNMA1, Calcium-activated potassium channel subunit alpha-1 (Q28265; experimental; PMID:8897882); CNGA1, Cyclic nucleotide-gated channel alpha-1 (Q28279; by similarity); KCNA2, Potassium voltage-gated channel subfamily A member 2 (Q28293; experimental; PMID:8415758); GRIN1, Glutamate receptor ionotropic, NMDA 1 (Q5R1P0; by similarity); GRIN2B, Glutamate receptor ionotropic, NMDA 2B (Q5R1P3; by similarity); TRPV1, Transient receptor potential cation channel subfamily V member 1 (Q697L1; by similarity); ZACN, Ligand-gated cation channel ZACN (Q866Y9; by similarity); CNGB3, Cyclic nucleotide-gated channel beta-3 (Q8MJD7; by similarity); KCNB2, Potassium voltage-gated channel subfamily B member 2 (Q95167; experimental; PMID:9612272); CLDN2, Claudin-2 (Q95KM6; by similarity); KCNJ2, Inward rectifier potassium channel 2 (Q9MYY9; by similarity); AQP1, Aquaporin-1 (Q9N2J4; by similarity); KCNH2, Voltage-gated inwardly rectifying potassium channel KCNH2 (Q9TSZ3; experimental; PMID:11417212)
- Cavia porcellus (Guinea pig): KCNH2, Voltage-gated inwardly rectifying potassium channel KCNH2 (O08703; by similarity); HTR3A, 5-hydroxytryptamine receptor 3A (O70212; by similarity); KCNJ15, ATP-sensitive inward rectifier potassium channel 15 (O70339; experimental; PMID:9727001); KCNQ1, Potassium voltage-gated channel subfamily KQT member 1 (O70344; by similarity); P2RX2, P2X purinoceptor 2 (O70397; by similarity); KCNJ2, Inward rectifier potassium channel 2 (P52185; experimental; PMID:8534918); Trpv1, Transient receptor potential cation channel subfamily V member 1 (Q6R5A3; by similarity); KCNK1, Potassium channel subfamily K member 1 (Q8R454; by similarity); KCNJ11, ATP-sensitive inward rectifier potassium channel 11 (Q9JHJ9; by similarity); KCNK9, Potassium channel subfamily K member 9 (Q9JL58; experimental; PMID:10747866); KCNJ13, Inward rectifier potassium channel 13 (Q9QZ65; by similarity)
- Chamaesiphon minutus (strain ATCC 27169 / PCC 6605): Cha6605_3372, Potassium channel Cha6605_3372 (K9UJK2; experimental; PMID:28723891)
- Danio rerio (Zebrafish) (Brachydanio rerio): tmem175, Endosomal/lysosomal proton channel TMEM175 (A5PN43; by similarity); kcnma1a, Calcium-activated potassium channel subunit alpha-1a (B7ZC96; experimental; PMID:22139424); p2rx4a, P2X purinoceptor 4a (F8W463; by similarity); kcnk13b, Potassium channel, subfamily K, member 13 (Q5VSE6; experimental; PMID:30472253); pkd2, Polycystin-2 (Q6IVV8; by similarity); tmem38a, Trimeric intracellular cation channel type A (Q6P2T0; by similarity); asic1c, Acid-sensing ion channel 1C (Q708S6; by similarity); asic1a, Acid-sensing ion channel 1A (Q708S7; by similarity); asic1b, Acid-sensing ion channel 1B (Q708S8; by similarity); tmem38b, Trimeric intracellular cation channel type B (Q7ZVP8; by similarity); chrna1, Acetylcholine receptor subunit alpha (Q98880; by similarity); trpm5, Transient receptor potential cation channel subfamily M member 5 (S5UH55; by similarity)
- Gallus gallus (Chicken): TMEM63B, Mechanosensitive cation channel TMEM63B (A0A8V0ZB02; by similarity); KCNJ12, ATP-sensitive inward rectifier potassium channel 12 (F1NHE9; experimental; PMID:20019282); CHRNG, Acetylcholine receptor subunit gamma (P02713; by similarity); CHRND, Acetylcholine receptor subunit delta (P02717; by similarity); CHRNA1, Acetylcholine receptor subunit alpha (P09479; by similarity); CHRNA2, Neuronal acetylcholine receptor subunit alpha-2 (P09480; by similarity); CHRNA3, Neuronal acetylcholine receptor subunit alpha-3 (P09481; by similarity); CHRNA4, Neuronal acetylcholine receptor subunit alpha-4 (P09482; by similarity); CHRNB2, Neuronal acetylcholine receptor subunit beta-2 (P09484; by similarity); CHRNB1, Acetylcholine receptor subunit beta (P16005; by similarity); CHRNA7, Neuronal acetylcholine receptor subunit alpha-7 (P22770; by similarity); CHRNA5, Neuronal acetylcholine receptor subunit alpha-5 (P26152; by similarity); CHRNB4, Neuronal acetylcholine receptor subunit beta-4 (P26153; by similarity); CHRNB3, Neuronal acetylcholine receptor subunit beta-3 (P43679; by similarity); CHRNA6, Neuronal acetylcholine receptor subunit alpha-6 (P49581; by similarity); KCNJ2, Inward rectifier potassium channel 2 (P52186; experimental; PMID:7642595, PMID:9533862); ASIC1, Acid-sensing ion channel 1 (Q1XA76; experimental; PMID:24507937); TMEM38A, Trimeric intracellular cation channel type A (Q5ZK43; experimental; PMID:30770441); TMEM175, Endosomal/lysosomal proton channel TMEM175 (Q5ZKY0; by similarity); KCNA10, Potassium voltage-gated channel subfamily A member 10 (Q7T199; by similarity); KCNMA1, Calcium-activated potassium channel subunit alpha-1 (Q8AYS8; experimental; PMID:9178544, PMID:9390519, PMID:9880252); KCNT1, Potassium channel subfamily T member 1 (Q8QFV0; by similarity); KCNJ3, G protein-activated inward rectifier potassium channel 1 (Q90854; experimental; PMID:8626438); CHRNA10, Neuronal acetylcholine receptor subunit alpha-10 (Q9I8C7; by similarity); KCNH6, Voltage-gated inwardly rectifying potassium channel KCNH6 (Q9PT84; by similarity); CHRNA9, Neuronal acetylcholine receptor subunit alpha-9 (Q9PTS8; by similarity)
- Homo sapiens (Human): ANO9, Anoctamin-9 (A1A5B4; by similarity); HTR3E, 5-hydroxytryptamine receptor 3E (A5X5Y0; by similarity); KCNU1, Potassium channel subfamily U member 1 (A8MYU2; experimental; PMID:23129643, PMID:24670955); KCNJ18, Inward rectifier potassium channel 18 (B7U540; experimental; PMID:20074522, PMID:21209095, PMID:21665951); TMEM150C, Transmembrane protein 150C (B9EJG8; by similarity); KCNK1, Potassium channel subfamily K member 1 (O00180; experimental; PMID:21653227, PMID:22431633); KCNK3, Potassium channel subfamily K member 3 (O14649; experimental; PMID:26919430, PMID:32499642, PMID:36195757, PMID:39637865, PMID:9312005); GRIN2D, Glutamate receptor ionotropic, NMDA 2D (O15399; by similarity); KCNN4, Intermediate conductance calcium-activated potassium channel protein 4 (O15554; experimental; PMID:10026195, PMID:10961988, PMID:11425865, PMID:15831468, PMID:17157250, PMID:18796614, PMID:26148990, PMID:9326665, PMID:9380751, PMID:9407042); KCNQ3, Potassium voltage-gated channel subfamily KQT member 3 (O43525; experimental; PMID:28793216); KCNQ2, Potassium voltage-gated channel subfamily KQT member 2 (O43526; experimental; PMID:28793216); HCN1, Potassium/sodium hyperpolarization-activated cyclic nucleotide-gated channel 1 (O60741; experimental; PMID:28086084); KCNJ13, Inward rectifier potassium channel 13 (O60928; experimental; PMID:41672996, PMID:9620703, PMID:9738472); TRPA1, Transient receptor potential cation channel subfamily A member 1 (O75762; experimental; PMID:21195050); KCNK2, Potassium channel subfamily K member 2 (O95069; experimental; PMID:10321245, PMID:10784345, PMID:11319556); KCNH1, Voltage-gated delayed rectifier potassium channel KCNH1 (O95259; experimental; PMID:10880439, PMID:11943152, PMID:22732247, PMID:25420144, PMID:25556795, PMID:25915598, PMID:27005320, PMID:27325704, PMID:27618660, PMID:30149017, PMID:9738473); HTR3B, 5-hydroxytryptamine receptor 3B (O95264; experimental; PMID:9950429); KCNK5, Potassium channel subfamily K member 5 (O95279; experimental; PMID:26919430, PMID:36063992, PMID:9812978); CHRNA1, Acetylcholine receptor subunit alpha (P02708; by similarity); CHRNG, Acetylcholine receptor subunit gamma (P07510; by similarity); CHRNB1, Acetylcholine receptor subunit beta (P11230; by similarity); KCNA2, Potassium voltage-gated channel subfamily A member 2 (P16389; experimental; PMID:11211111, PMID:19912772, PMID:20220134, PMID:23769686, PMID:32833227, PMID:35439054, PMID:37883018, PMID:8495559); KCNA6, Potassium voltage-gated channel subfamily A member 6 (P17658; experimental; PMID:14575698, PMID:2347305, PMID:36318112); CHRNB2, Neuronal acetylcholine receptor subunit beta-2 (P17787; by similarity); VDAC1, Non-selective voltage-gated ion channel VDAC1 (P21796; experimental; PMID:18755977, PMID:8420959, PMID:11845315); KCNA3, Potassium voltage-gated channel subfamily A member 3 (P22001; experimental; PMID:36852591); KCNA4, Potassium voltage-gated channel subfamily A member 4 (P22459; experimental; PMID:17156368, PMID:19912772, PMID:27582084, PMID:8495559); KCNA5, Potassium voltage-gated channel subfamily A member 5 (P22460; experimental; PMID:12130714, PMID:17267549, PMID:20018952, PMID:36917789, PMID:8505626); AQP1, Aquaporin-1 (P29972; curator inference; PMID:36949749, PMID:8703053); CNGA1, Cyclic nucleotide-gated channel alpha-1 (P29973; by similarity); CHRNA5, Neuronal acetylcholine receptor subunit alpha-5 (P30532; by similarity); CHRNB4, Neuronal acetylcholine receptor subunit beta-4 (P30926; by similarity); CHRNA3, Neuronal acetylcholine receptor subunit alpha-3 (P32297; by similarity); CHRNA7, Neuronal acetylcholine receptor subunit alpha-7 (P36544; experimental; PMID:33735609); GRIA1, Glutamate receptor 1 (P42261; by similarity); CHRNA4, Neuronal acetylcholine receptor subunit alpha-4 (P43681; by similarity); VDAC2, Non-selective voltage-gated ion channel VDAC2 (P45880; experimental; PMID:8420959); HTR3A, 5-hydroxytryptamine receptor 3A (P46098; experimental; PMID:9950429); KCNJ1, ATP-sensitive inward rectifier potassium channel 1 (P48048; experimental; PMID:16357011, PMID:7929082); KCNJ4, Inward rectifier potassium channel 4 (P48050; experimental; PMID:7576658, PMID:8016146, PMID:8034048, PMID:8051145); KCNJ6, G protein-activated inward rectifier potassium channel 2 (P48051; experimental; PMID:10659995); KCNJ5, G protein-activated inward rectifier potassium channel 4 (P48544; experimental; PMID:22628607, PMID:24037882, PMID:27099398, PMID:27293068, PMID:8558261, PMID:8868049); KCNC1, Voltage-gated potassium channel KCNC1 (P48547; experimental; PMID:25401298, PMID:35840580); KCNJ3, G protein-activated inward rectifier potassium channel 1 (P48549; experimental; PMID:8804710, PMID:8868049); P2RX1, P2X purinoceptor 1 (P51575; experimental; PMID:8961184); KCNQ1, Potassium voltage-gated channel subfamily KQT member 1 (P51787; experimental; PMID:10646604, PMID:11101505, PMID:9108097); KCNQ4, Potassium voltage-gated channel subfamily KQT member 4 (P56696; experimental; PMID:10025409, PMID:11245603, PMID:34767770); CLDN15, Claudin-15 (P56746; experimental; PMID:31188544, PMID:35650657); CLDN2, Claudin-2 (P57739; experimental; PMID:20460438); KCNK10, Potassium channel subfamily K member 10 (P57789; experimental; PMID:10880510, PMID:25766236, PMID:26919430, PMID:38755204); KCNJ2, Inward rectifier potassium channel 2 (P63252; experimental; PMID:11371347, PMID:15761194, PMID:15922306, PMID:16571646, PMID:17324964, PMID:36149965, PMID:7590287, PMID:7696590, PMID:7840300, PMID:8821791, PMID:9490857, PMID:9533862); ASIC1, Acid-sensing ion channel 1 (P78348; experimental; PMID:21036899); CLDN10, Claudin-10 (P78369; experimental; PMID:19383724, PMID:35650657); KCNJ10, ATP-sensitive inward rectifier potassium channel 10 (P78508; experimental; PMID:19420365, PMID:8995301); KCNC4, Voltage-gated potassium channel KCNC4 (Q03721; experimental; PMID:7993631); CHRNE, Acetylcholine receptor subunit epsilon (Q04844; by similarity); GRIN1, Glutamate receptor ionotropic, NMDA 1 (Q05586; by similarity); CHRNB3, Neuronal acetylcholine receptor subunit beta-3 (Q05901; by similarity); CHRND, Acetylcholine receptor subunit delta (Q07001; by similarity); KCNA1, Potassium voltage-gated channel subfamily A member 1 (Q09470; experimental; PMID:19307729, PMID:19903818, PMID:19912772, PMID:8845167); KCNMA1, Calcium-activated potassium channel subunit alpha-1 (Q12791; experimental; PMID:14523450, PMID:29330545, PMID:31152168); KCNH2, Voltage-gated inwardly rectifying potassium channel KCNH2 (Q12809; experimental; PMID:10219239, PMID:10753933, PMID:10790218, PMID:10837251, PMID:11997281, PMID:12063277, PMID:18559421, PMID:22314138, PMID:22359612, PMID:26363003, PMID:27916661, PMID:9230439, PMID:9351446, PMID:9765245); GRIN2A, Glutamate receptor ionotropic, NMDA 2A (Q12879; by similarity); GRIN2B, Glutamate receptor ionotropic, NMDA 2B (Q13224; by similarity); PKD2, Polycystin-2 (Q13563; experimental; PMID:11991947, PMID:27071085, PMID:39009345); KCNC3, Voltage-gated potassium channel KCNC3 (Q14003; experimental; PMID:10712820, PMID:16501573, PMID:19953606, PMID:21479265, PMID:22289912, PMID:23734863, PMID:25756792, PMID:26997484); CNGB1, Cyclic nucleotide-gated channel beta-1 (Q14028; by similarity); KCNJ12, ATP-sensitive inward rectifier potassium channel 12 (Q14500; experimental; PMID:12417321, PMID:7859381, PMID:8647284); KCNJ11, ATP-sensitive inward rectifier potassium channel 11 (Q14654; experimental; PMID:34815345, PMID:9831708); KCNB1, Potassium voltage-gated channel subfamily B member 1 (Q14721; experimental; PMID:10484328, PMID:11852086, PMID:1283219, PMID:19223394, PMID:8081723); GRIN2C, Glutamate receptor ionotropic, NMDA 2C (Q14957; by similarity); CHRNA2, Neuronal acetylcholine receptor subunit alpha-2 (Q15822; by similarity); CHRNA6, Neuronal acetylcholine receptor subunit alpha-6 (Q15825; by similarity); KCNJ8, ATP-sensitive inward rectifier potassium channel 8 (Q15842; experimental; PMID:20558321, PMID:21836131, PMID:24700710, PMID:28842488); CNGA2, Cyclic nucleotide-gated channel alpha-2 (Q16280; by similarity); CNGA3, Cyclic nucleotide-gated channel alpha-3 (Q16281; experimental; PMID:12815043); KCNA10, Potassium voltage-gated channel subfamily A member 10 (Q16322; experimental; PMID:10836990); ASIC2, Acid-sensing ion channel 2 (Q16515; experimental; PMID:8626462); ZACN, Ligand-gated cation channel ZACN (Q401N2; experimental; PMID:26872532); KCNT1, Potassium channel subfamily T member 1 (Q5JUK3; experimental; PMID:37494189); TMEM63B, Mechanosensitive cation channel TMEM63B (Q5T3F8; experimental; PMID:38127458); KCNT2, Potassium channel subfamily T member 2 (Q6UVM3; experimental; PMID:14684870, PMID:29069600); HTR3D, 5-hydroxytryptamine receptor 3D (Q70Z44; by similarity); TRPM8, Transient receptor potential cation channel subfamily M member 8 (Q7Z2W7; by similarity); KCNK18, Potassium channel subfamily K member 18 (Q7Z418; experimental; PMID:12754259, PMID:15562060, PMID:22355750, PMID:26919430, PMID:30573346); PKD1L3, Polycystin-1-like protein 3 (Q7Z443; experimental; PMID:23212381); CALHM3, Calcium homeostasis modulator protein 3 (Q86XJ0; by similarity); CALHM1, Calcium homeostasis modulator protein 1 (Q8IU99; experimental; PMID:22711817, PMID:23300080); CNGA4, Cyclic nucleotide-gated channel alpha-4 (Q8IV77; by similarity); CLDN19, Claudin-19 (Q8N6F1; by similarity); TMEM87A, Golgi-pH regulating cation channel (Q8NBN3; experimental; PMID:38992057); KCNH5, Voltage-gated delayed rectifier potassium channel KCNH5 (Q8NCM2; experimental; PMID:11943152, PMID:12135768, PMID:24133262, PMID:36928654); TRPV1, Transient receptor potential cation channel subfamily V member 1 (Q8NER1; by similarity); TRPV3, Transient receptor potential cation channel subfamily V member 3 (Q8NET8; experimental; PMID:12077604); TRPM4, Transient receptor potential cation channel subfamily M member 4 (Q8TD43; experimental; PMID:12015988); MCOLN3, Mucolipin-3 (Q8TDD5; by similarity); HTR3C, 5-hydroxytryptamine receptor 3C (Q8WXA8; by similarity); PIEZO1, Piezo-type mechanosensitive ion channel component 1 (Q92508; experimental; PMID:25955826); KCNJ9, G protein-activated inward rectifier potassium channel 3 (Q92806; by similarity); KCNN1, Small conductance calcium-activated potassium channel protein 1 (Q92952; experimental; PMID:17142458, PMID:8781233, PMID:9287325); KCNB2, Potassium voltage-gated channel subfamily B member 2 (Q92953; by similarity); CCDC51, Mitochondrial potassium channel (Q96ER9; experimental; PMID:31435016); KCNH8, Voltage-gated delayed rectifier potassium channel KCNH8 (Q96L42; experimental; PMID:11897058); KCNC2, Voltage-gated potassium channel KCNC2 (Q96PR1; experimental; PMID:15709110, PMID:32392612, PMID:35314505, PMID:36090251); PANX1, Pannexin-1 (Q96RD7; experimental; PMID:15304325, PMID:33947837); KCNA7, Potassium voltage-gated channel subfamily A member 7 (Q96RP8; by similarity); KCNK17, Potassium channel subfamily K member 17 (Q96T54; experimental; PMID:11248242, PMID:11263999, PMID:26919430, PMID:36063992); KCNK16, Potassium channel subfamily K member 16 (Q96T55; experimental; PMID:11263999, PMID:12724142, PMID:14985088, PMID:26239056, PMID:26919430, PMID:34032641, PMID:36063992); P2RX4, P2X purinoceptor 4 (Q99571; experimental; PMID:9016352); P2RX7, P2X purinoceptor 7 (Q99572; experimental; PMID:17483156); KCNJ15, ATP-sensitive inward rectifier potassium channel 15 (Q99712; by similarity); TMEM175, Endosomal/lysosomal proton channel TMEM175 (Q9BSA9; experimental; PMID:26317472, PMID:28723891, PMID:32228865, PMID:32267231, PMID:33505021); TMEM109, Voltage-gated monoatomic cation channel TMEM109 (Q9BVC6; by similarity); MCOLN1, Mucolipin-1 (Q9GZU1; by similarity); CHRNA10, Neuronal acetylcholine receptor subunit alpha-10 (Q9GZZ6; by similarity); KCNH6, Voltage-gated inwardly rectifying potassium channel KCNH6 (Q9H252; by similarity); KCNN2, Small conductance calcium-activated potassium channel protein 2 (Q9H2S1; experimental; PMID:10991935, PMID:13679367, PMID:33242881, PMID:9287325); TMEM38A, Trimeric intracellular cation channel type A (Q9H6F2; by similarity); KCNK13, Potassium channel subfamily K member 13 (Q9HB14; experimental; PMID:24163367, PMID:25148687, PMID:30472253, PMID:38409076, PMID:40011745, PMID:40011746, PMID:40178898, PMID:40307591); KCNK12, Potassium channel subfamily K member 12 (Q9HB15; experimental; PMID:25148687); KCNK9, Potassium channel subfamily K member 9 (Q9NPC2; experimental; PMID:11042359, PMID:11431495, PMID:26919430, PMID:38630723, PMID:39637865); KCNJ16, Inward rectifier potassium channel 16 (Q9NPI9; by similarity); CNGB3, Cyclic nucleotide-gated channel beta-3 (Q9NQW8; experimental; PMID:12815043); KCNQ5, Potassium voltage-gated channel subfamily KQT member 5 (Q9NR82; experimental; PMID:10787416); KCNH7, Voltage-gated inwardly rectifying potassium channel KCNH7 (Q9NS40; experimental; PMID:32723862); KCND1, A-type voltage-gated potassium channel KCND1 (Q9NSA2; experimental; PMID:15454437); TMEM38B, Trimeric intracellular cation channel type B (Q9NVV0; by similarity); ASIC5, Bile acid-sensitive ion channel (Q9NY37; by similarity); KCNK4, Potassium channel subfamily K member 4 (Q9NYG8; experimental; PMID:22282805, PMID:26919430, PMID:38605031); CLIC5, Chloride intracellular channel protein 5 (Q9NZA1; experimental; PMID:18028448); TRPM5, Transient receptor potential cation channel subfamily M member 5 (Q9NZQ8; experimental; PMID:14634208); KCND2, A-type voltage-gated potassium channel KCND2 (Q9NZV8; experimental; PMID:10551270, PMID:11507158, PMID:14623880, PMID:14695263, PMID:14980201, PMID:15454437, PMID:16934482, PMID:19171772, PMID:24501278, PMID:24811166, PMID:34552243); PKD2L1, Polycystin-2-like protein 1 (Q9P0L9; experimental; PMID:10517637, PMID:11959145, PMID:23212381); HCN3, Potassium/sodium hyperpolarization-activated cyclic nucleotide-gated channel 3 (Q9P1Z3; experimental; PMID:16043489); P2RX2, P2X purinoceptor 2 (Q9UBL9; by similarity); KCNN3, Small conductance calcium-activated potassium channel protein 3 (Q9UGI6; experimental; PMID:12808432, PMID:20562108, PMID:31155282, PMID:36502918); CHRNA9, Neuronal acetylcholine receptor subunit alpha-9 (Q9UGM1; by similarity); ASIC3, Acid-sensing ion channel 3 (Q9UHC3; experimental; PMID:9744806); KCND3, A-type voltage-gated potassium channel KCND3 (Q9UK17; experimental; PMID:10200233, PMID:17187064, PMID:21349352, PMID:22457051, PMID:23280837, PMID:23280838, PMID:34997220, PMID:9843794); HCN2, Potassium/sodium hyperpolarization-activated cyclic nucleotide-gated channel 2 (Q9UL51; experimental; PMID:10228147); KCNH3, Voltage-gated inwardly rectifying potassium channel KCNH3 (Q9ULD8; experimental; PMID:10455180); KCNJ14, ATP-sensitive inward rectifier potassium channel 14 (Q9UNX9; experimental; PMID:10942728); KCNH4, Voltage-gated delayed rectifier potassium channel KCNH4 (Q9UQ05; experimental; PMID:10455180); KCNK6, Potassium channel subfamily K member 6 (Q9Y257; experimental; PMID:10887187, PMID:28381826, PMID:40343992, PMID:41617707); VDAC3, Non-selective voltage-gated ion channel VDAC3 (Q9Y277; experimental; PMID:31935282); HCN4, Potassium/sodium hyperpolarization-activated cyclic nucleotide-gated channel 4 (Q9Y3Q4; experimental; PMID:10228147); CLDN16, Claudin-16 (Q9Y5I7; experimental; PMID:16234325); TRPV2, Transient receptor potential cation channel subfamily V member 2 (Q9Y5S1; experimental; PMID:10201375)
- Manihot esculenta (Cassava) (Jatropha manihot): HAK5, Potassium transporter 5 (A0A2C9VBV6; experimental; PMID:38592853)
- Marivirga tractuosa (strain ATCC 23168 / DSM 4126 / NBRC 15989 / NCIMB 1408 / VKM B-1430 / H-43) (Microscilla tractuosa) (Flexibacter tractuosus): Ftrac_2467, Potassium channel Ftrac_2467 (E4TN31; experimental; PMID:32267231)
- Mus musculus (Mouse): Pkd2l1, Polycystin-2-like protein 1 (A2A259; by similarity); Kcnb2, Potassium voltage-gated channel subfamily B member 2 (A6H8H5; by similarity); Kcna10, Potassium voltage-gated channel subfamily A member 10 (B2RQA1; by similarity); Calhm1, Calcium homeostasis modulator protein 1 (D3Z291; experimental; PMID:29681531); Kcnt2, Potassium channel subfamily T member 2 (D3Z649; by similarity); Cngb1, Cyclic nucleotide-gated channel beta-1 (E1AZ71; by similarity); Piezo1, Piezo-type mechanosensitive ion channel component 1 (E2JF22; experimental; PMID:20813920); Kcnk16, Potassium channel, subfamily K, member 16 (G5E845; by similarity); Calhm3, Calcium homeostasis modulator protein 3 (J3QMI4; experimental; PMID:29681531); Kcnk1, Potassium channel subfamily K member 1 (O08581; experimental; PMID:9013852); Kcnk3, Potassium channel subfamily K member 3 (O35111; experimental; PMID:12634929, PMID:28988768, PMID:9506712); Kcnh2, Voltage-gated inwardly rectifying potassium channel KCNH2 (O35219; experimental; PMID:9351446, PMID:9351462); Pkd2, Polycystin-2 (O35245; experimental; PMID:12640140, PMID:27760766, PMID:29443690); Kcnu1, Potassium channel subfamily U member 1 (O54982; experimental; PMID:25675513, PMID:9452476); Chrna4, Neuronal acetylcholine receptor subunit alpha-4 (O70174; by similarity); Hcn4, Potassium/sodium hyperpolarization-activated cyclic nucleotide-gated channel 4 (O70507; by similarity); Kcnj1, ATP-sensitive inward rectifier potassium channel 1 (O88335; by similarity); Kcnk4, Potassium channel subfamily K member 4 (O88454; experimental; PMID:27035963, PMID:27035965, PMID:9628867); Cldn2, Claudin-2 (O88552; experimental; PMID:12432083, PMID:19114638); Hcn2, Potassium/sodium hyperpolarization-activated cyclic nucleotide-gated channel 2 (O88703; by similarity); Hcn1, Potassium/sodium hyperpolarization-activated cyclic nucleotide-gated channel 1 (O88704; experimental; PMID:9630217); Hcn3, Potassium/sodium hyperpolarization-activated cyclic nucleotide-gated channel 3 (O88705; by similarity); Kcnj15, ATP-sensitive inward rectifier potassium channel 15 (O88932; experimental; PMID:9882736); Kcnn4, Intermediate conductance calcium-activated potassium channel protein 4 (O89109; experimental; PMID:20884616, PMID:9705284); Chrnd, Acetylcholine receptor subunit delta (P02716; by similarity); Chrna1, Acetylcholine receptor subunit alpha (P04756; by similarity); Chrng, Acetylcholine receptor subunit gamma (P04760; by similarity); Chrnb1, Acetylcholine receptor subunit beta (P09690; by similarity); Kcnc1, Voltage-gated potassium channel KCNC1 (P15388; experimental; PMID:1400413, PMID:2599109); Kcna1, Potassium voltage-gated channel subfamily A member 1 (P16388; experimental; PMID:15361858, PMID:7517498, PMID:9736643); Kcna3, Potassium voltage-gated channel subfamily A member 3 (P16390; experimental; PMID:25644777, PMID:27802162); Chrne, Acetylcholine receptor subunit epsilon (P20782; by similarity); Gria1, Glutamate receptor 1 (P23818; by similarity); Htr3a, 5-hydroxytryptamine receptor 3A (P23979; by similarity); Cnga1, Cyclic nucleotide-gated channel alpha-1 (P29974; by similarity); Grin2a, Glutamate receptor ionotropic, NMDA 2A (P35436; by similarity); Grin1, Glutamate receptor ionotropic, NMDA 1 (P35438; experimental; PMID:12860921); Kcnj2, Inward rectifier potassium channel 2 (P35561; experimental; PMID:7680768, PMID:8282096); Kcnj6, G protein-activated inward rectifier potassium channel 2 (P48542; experimental; PMID:7499385, PMID:7926018); Kcnj9, G protein-activated inward rectifier potassium channel 3 (P48543; by similarity); Kcnj5, G protein-activated inward rectifier potassium channel 4 (P48545; by similarity); Chrna7, Neuronal acetylcholine receptor subunit alpha-7 (P49582; by similarity); P2rx1, P2X purinoceptor 1 (P51576; by similarity); Kcnj12, ATP-sensitive inward rectifier potassium channel 12 (P52187; experimental; PMID:8083233); Kcnj4, Inward rectifier potassium channel 4 (P52189; experimental; PMID:7926018, PMID:8013643); Kcnn2, Small conductance calcium-activated potassium channel protein 2 (P58390; experimental; PMID:11557517, PMID:13679367, PMID:14657188); Kcnn3, Small conductance calcium-activated potassium channel protein 3 (P58391; experimental; PMID:11557517); Kcnh8, Voltage-gated delayed rectifier potassium channel KCNH8 (P59111; by similarity); Kcna2, Potassium voltage-gated channel subfamily A member 2 (P63141; experimental; PMID:12527813, PMID:20696761, PMID:21233214, PMID:23864368, PMID:23981714, PMID:9635436); Kcnj3, G protein-activated inward rectifier potassium channel 1 (P63250; experimental; PMID:32617840); Ano9, Anoctamin-9 (P86044; experimental; PMID:29604966); Kcnj13, Inward rectifier potassium channel 13 (P86046; experimental; PMID:31056263); Kcnq1, Potassium voltage-gated channel subfamily KQT member 1 (P97414; by similarity); Kcnk2, Potassium channel subfamily K member 2 (P97438; experimental; PMID:10321245, PMID:16636285, PMID:17110924, PMID:19667202, PMID:24496152, PMID:27035963, PMID:27035965, PMID:28693035, PMID:9003761); Kcnj8, ATP-sensitive inward rectifier potassium channel 8 (P97794; by similarity); Grin2b, Glutamate receptor ionotropic, NMDA 2B (Q01097; by similarity); Grin2c, Glutamate receptor ionotropic, NMDA 2C (Q01098; by similarity); Aqp1, Aquaporin-1 (Q02013; by similarity); Grin2d, Glutamate receptor ionotropic, NMDA 2D (Q03391; by similarity); Kcnb1, Potassium voltage-gated channel subfamily B member 1 (Q03717; experimental; PMID:2002364, PMID:22056818); Kcnd1, A-type voltage-gated potassium channel KCND1 (Q03719; experimental; PMID:11423117, PMID:2034678, PMID:28560311); Kcnma1, Calcium-activated potassium channel subunit alpha-1 (Q08460; experimental; PMID:7687074); Kcnc2, Voltage-gated potassium channel KCNC2 (Q14B80; experimental; PMID:10561420, PMID:10903572, PMID:15317859); Kcna7, Potassium voltage-gated channel subfamily A member 7 (Q17ST2; experimental; PMID:11896454, PMID:16801386, PMID:9488722); Pkd1l3, Polycystin-1-like protein 3 (Q2EG98; experimental; PMID:18535624); Chrna5, Neuronal acetylcholine receptor subunit alpha-5 (Q2MKA5; by similarity); Kcnk9, Potassium channel subfamily K member 9 (Q3LS21; experimental; PMID:17728447, PMID:30416196); Kcnk6, Potassium channel subfamily K member 6 (Q3TBV4; experimental; PMID:28381826); Tmem38a, Trimeric intracellular cation channel type A (Q3TMP8; by similarity); Tmem63b, Mechanosensitive cation channel TMEM63B (Q3TWI9; experimental; PMID:32375046); Tmem109, Voltage-gated monoatomic cation channel TMEM109 (Q3UBX0; by similarity); Ccdc51, Mitochondrial potassium channel (Q3URS9; experimental; PMID:31435016); Cnga4, Cyclic nucleotide-gated channel alpha-4 (Q3UW12; by similarity); Kcnh1, Voltage-gated delayed rectifier potassium channel KCNH1 (Q60603; experimental; PMID:19671703, PMID:23975098); Vdac2, Non-selective voltage-gated ion channel VDAC2 (Q60930; experimental; PMID:10430654); Vdac3, Non-selective voltage-gated ion channel VDAC3 (Q60931; by similarity); Vdac1, Non-selective voltage-gated ion channel VDAC1 (Q60932; by similarity); Kcna4, Potassium voltage-gated channel subfamily A member 4 (Q61423; experimental; PMID:8020965); Kcnj11, ATP-sensitive inward rectifier potassium channel 11 (Q61743; experimental; PMID:8549751); Kcna5, Potassium voltage-gated channel subfamily A member 5 (Q61762; experimental; PMID:11349004, PMID:8226976); Kcna6, Potassium voltage-gated channel subfamily A member 6 (Q61923; by similarity); Cnga2, Cyclic nucleotide-gated channel alpha-2 (Q62398; by similarity); Kcnc3, Voltage-gated potassium channel KCNC3 (Q63959; experimental; PMID:15217387, PMID:18539595, PMID:24218544, PMID:26997484); Asic1, Acid-sensing ion channel 1 (Q6NXK8; experimental; PMID:18158916); Kcnk18, Potassium channel subfamily K member 18 (Q6VV64; experimental; PMID:14981085, PMID:16569637, PMID:18568022, PMID:32641496); Asic3, Acid-sensing ion channel 3 (Q6X1Y6; by similarity); Kcnt1, Potassium channel subfamily T member 1 (Q6ZPR4; experimental; PMID:26559620); Trpv1, Transient receptor potential cation channel subfamily V member 1 (Q704Y3; by similarity); Trpm4, Transient receptor potential cation channel subfamily M member 4 (Q7TN37; experimental; PMID:17188667); Trpa1, Transient receptor potential cation channel subfamily A member 1 (Q8BLA8; by similarity); Chrnb3, Neuronal acetylcholine receptor subunit beta-3 (Q8BMN3; by similarity); Kcnk10, Potassium channel subfamily K member 10 (Q8BUW1; experimental; PMID:19667202, PMID:27035963, PMID:27035965, PMID:32641496, PMID:34458705); Clic5, Chloride intracellular channel protein 5 (Q8BXK9; by similarity); Tmem87a, Golgi-pH regulating cation channel (Q8BXN9; by similarity); Tmem150c, Transmembrane protein 150C (Q8C8S3; experimental; PMID:27321926); Kcnj14, ATP-sensitive inward rectifier potassium channel 14 (Q8JZN3; by similarity); Kcnq3, Potassium voltage-gated channel subfamily KQT member 3 (Q8K3F6; by similarity); P2rx2, P2X purinoceptor 2 (Q8K3P1; by similarity); Trpv3, Transient receptor potential cation channel subfamily V member 3 (Q8K424; experimental; PMID:12016205); Kcnc4, Voltage-gated potassium channel KCNC4 (Q8R1C0; by similarity); Kcnk13, Potassium channel subfamily K member 13 (Q8R1P5; by similarity); Chrnb4, Neuronal acetylcholine receptor subunit beta-4 (Q8R493; by similarity); Trpm8, Transient receptor potential cation channel subfamily M member 8 (Q8R4D5; experimental; PMID:11893340); Mcoln3, Mucolipin-3 (Q8R4F0; experimental; PMID:17989217); Chrna3, Neuronal acetylcholine receptor subunit alpha-3 (Q8R4G9; by similarity); Chrna2, Neuronal acetylcholine receptor subunit alpha-2 (Q91X60; by similarity); Kcnh5, Voltage-gated delayed rectifier potassium channel KCNH5 (Q920E3; by similarity); Asic2, Acid-sensing ion channel 2 (Q925H0; by similarity); Cldn16, Claudin-16 (Q925N4; by similarity); Mcoln1, Mucolipin-1 (Q99J21; experimental; PMID:17989217); Tmem175, Endosomal/lysosomal proton channel TMEM175 (Q9CXY1; experimental; PMID:26317472); Tmem38b, Trimeric intracellular cation channel type B (Q9DAV9; by similarity); Kcnn1, Small conductance calcium-activated potassium channel protein 1 (Q9EQR3; experimental; PMID:11557517); Kcnh7, Voltage-gated inwardly rectifying potassium channel KCNH7 (Q9ER47; by similarity); Chrnb2, Neuronal acetylcholine receptor subunit beta-2 (Q9ERK7; by similarity); Cldn19, Claudin-19 (Q9ET38; curator inference; PMID:19706394); Htr3b, 5-hydroxytryptamine receptor 3B (Q9JHJ5; by similarity); Panx1, Pannexin-1 (Q9JIP4; by similarity); Trpm5, Transient receptor potential cation channel subfamily M member 5 (Q9JJH7; experimental; PMID:12842017); P2rx4, P2X purinoceptor 4 (Q9JJX6; by similarity); Cnga3, Cyclic nucleotide-gated channel alpha-3 (Q9JJZ8; by similarity); Cngb3, Cyclic nucleotide-gated channel beta-3 (Q9JJZ9; by similarity); Kcnq5, Potassium voltage-gated channel subfamily KQT member 5 (Q9JK45; by similarity); Kcnq4, Potassium voltage-gated channel subfamily KQT member 4 (Q9JK97; by similarity); Kcnj10, ATP-sensitive inward rectifier potassium channel 10 (Q9JM63; by similarity); Chrna6, Neuronal acetylcholine receptor subunit alpha-6 (Q9R0W9; by similarity); Asic5, Bile acid-sensitive ion channel (Q9R0Y1; by similarity); Trpv2, Transient receptor potential cation channel subfamily V member 2 (Q9WTR1; by similarity); Kcnh3, Voltage-gated inwardly rectifying potassium channel KCNH3 (Q9WVJ0; experimental; PMID:10191308, PMID:19623261, PMID:19808681); Cldn15, Claudin-15 (Q9Z0S5; experimental; PMID:20727355); Cldn10, Claudin-10 (Q9Z0S6; experimental; PMID:19383724, PMID:20460438); Kcnd3, A-type voltage-gated potassium channel KCND3 (Q9Z0V1; by similarity); Kcnd2, A-type voltage-gated potassium channel KCND2 (Q9Z0V2; experimental; PMID:10601491, PMID:10818150, PMID:11606724, PMID:11909823, PMID:16293790, PMID:17122039, PMID:18187474, PMID:20371829, PMID:22311982, PMID:22815518, PMID:9734479); P2rx7, P2X purinoceptor 7 (Q9Z1M0; by similarity); Kcnj16, Inward rectifier potassium channel 16 (Q9Z307; experimental; PMID:9882736); Kcnq2, Potassium voltage-gated channel subfamily KQT member 2 (Q9Z351; by similarity)
